Biotransformation rule bt0416: vic-Dihydronaphthalene derivative -> vic-Dihydroxytetrahydronaphthalene derivative (EAWAG-BBD)

Aerobic Likelihood: Likely
EAWAG-BBD Reaction(s):
- Acenaphthylene (C1=Cc2cccc3cccc1c23) + O2 + NADH + H+ => 1,2-Dihydro-1,2-acenaphthylenediol (OC1C(O)c2cccc3cccc1c23) + NAD+; catalysed by naphthalene 1,2-dioxygenase (EC 1.14.12.12); reference: Selifonov SA, Grifoll M, Eaton RW, Chapman PJ. Appl Environ Microbiol (1996) 62(2): 507-14.
Comments:
This rule also produces vic-dihydrodiols for the substrates benzothiophene, benzofuran, indene, and indole. Based on Boyd et al., 2003 and Eaton et al., 1996.
Similarities:
bt0367: vic-unsubstituted Aromatic --> vic-Dihydrodihydroxyaromatic
Enzymes whose known reactions match this rule in silico (enviLink): naphthalene 1,2-dioxygenase (EC 1.14.12.12).